# tRNA (guanine26-N2/guanine27-N2)-dimethyltransferase
KEGG ortholog K00555
Symbol: TRMT1, trm1
EC: 2.1.1.215, 2.1.1.216

## Diseases
- Autosomal recessive intellectual developmental disorder (H00768)

## Functional classification
- KEGG Orthology (KO) > Brite Hierarchies > Protein families: genetic information processing > Transfer RNA biogenesis
- Enzymes > 2. Transferases > 2.1  Transferring one-carbon groups > 2.1.1  Methyltransferases > 2.1.1.215  tRNA (guanine26-N2/guanine27-N2)-dimethyltransferase
- Enzymes > 2. Transferases > 2.1  Transferring one-carbon groups > 2.1.1  Methyltransferases > 2.1.1.216  tRNA (guanine26-N2)-dimethyltransferase
- Transfer RNA biogenesis > Eukaryotic type > tRNA modification factors > Methyltransferases

## Genes in model organisms
- Homo sapiens (human): TRMT1
- Mus musculus (house mouse): Trmt1
- Drosophila melanogaster (fruit fly): Trm1
- Caenorhabditis elegans (nematode): trm-1
- Saccharomyces cerevisiae (budding yeast): TRM1
- Arabidopsis thaliana (thale cress): AT3G02320, AT3G56330, AT5G15810
- Rattus norvegicus (rat): Trmt1
- Danio rerio (zebrafish): trmt1
- Schizosaccharomyces pombe (fission yeast): trm1
- Oryza sativa japonica (Japanese rice): 4334353, 4338419, 4348435

## Cross-references
- COG: COG1867
- GO: 0004809

## References
- Constantinesco F et al. Characterisation and enzymatic properties of tRNA(guanine 26, N (2), N (2))-dimethyltransferase (Trm1p) from Pyrococcus furiosus. J Mol Biol 291:375-92 (1999) doi:10.1006/jmbi.1999.2976
- Liu J et al. Caenorhabditis elegans ZC376.5 encodes a tRNA (m2/2G(26))dimethyltransferance in which (246)arginine is important for the enzyme activity. Gene 226:73-81 (1999) doi:10.1016/S0378-1119(98)00550-2
